Nicotinate D-ribonucleoside (cpd03471) in ModelSEED biochemistry

formula C11H13NO6, charge 0, mass 255.0; SMILES O=C([O-])c1ccc[n+]([C@@H]2O[C@H](CO)[C@@H](O)[C@H]2O)c1; InChIKey PUEDDPCUCPRQNY-ZYUZMQFOSA-N

Synonyms: 1-(beta-D-ribofuranosyl)pyridinium-3-carboxylate; beta-D-Ribosylnicotinate; beta-D-ribosylnicotinate; nicotinate riboside; nicotinic acid ribose; nicotinic acid riboside; ribosylnicotinate

KEGG C05841; MetaCyc CPD-8259; ChEBI 58527; BiGG nicrns

Formed in:
- H2O + Nicotinate ribonucleotide => Phosphate + Nicotinate D-ribonucleoside (rxn02400, EC 3.1.3.5)
- ADP + H+ + Nicotinate ribonucleotide <=> ATP + Nicotinate D-ribonucleoside (rxn02401, EC 2.7.1.173, 2.7.1.22)
- H+ + Niacin + D-ribulose-1-P <=> Phosphate + Nicotinate D-ribonucleoside (rxn24928, EC 2.4.2.-)
Consumed in:
- Phosphate + Nicotinate D-ribonucleoside <=> H+ + Niacin + Ribose 1-phosphate (rxn01647, EC 2.4.2.1)
- H2O + Nicotinate D-ribonucleoside => H+ + D-Ribose + Niacin (rxn39982)